Reaction: UDP (MNXM1102128) + Tigogenin beta-D-glucuronide (MNXM169246) = UDP-alpha-D-glucuronate (MNXM1104890) + tigogenin (MNXM731519)
Not balanced or not checked.
Compounds:
- UDP (MNXM1102128; chebi:58223), C9H11N2O12P2, charge -3, SMILES O=C1C=CN([C@@H]2O[C@H](COP(=O)([O-])OP(=O)([O-])[O-])[C@@H](O)[C@H]2O)C(=O)N1
- Tigogenin beta-D-glucuronide (MNXM169246; sabiorkM:26661)
- UDP-alpha-D-glucuronate (MNXM1104890; chebi:58052), C15H19N2O18P2, charge -3, SMILES O=C1C=CN([C@@H]2O[C@H](COP(=O)([O-])OP(=O)([O-])O[C@H]3O[C@H](C(=O)[O-])[C@@H](O)[C@H](O)[C@H]3O)[C@@H](O)[C@H]2O)C(=O)N1
- tigogenin (MNXM731519; chebi:9595), C27H44O3, charge 0, SMILES C[C@@H]1CC[C@@]2(OC1)O[C@H]1C[C@H]3[C@@H]4CC[C@H]5C[C@@H](O)CC[C@]5(C)[C@H]4CC[C@]3(C)[C@H]1[C@@H]2C

The same reaction in each source database:
- SABIO-RK: UDPglucuronate + Tigogenin = UDP + Tigogenin beta-D-glucuronide

Names: glucuronosyltransferase
EC numbers: 2.4.1.17 (glucuronosyltransferase)
Source identifiers: SABIO-RK 11534
MetaNetX MNXR130577
